4-(trifluoromethyl)benzyl alcohol + NAD(+) = 4-(trifluoromethyl)benzaldehyde + NADH + H(+)
Rhea reaction RHEA:65052

Left side:
- 4-(trifluoromethyl)benzyl alcohol: CHEBI:156310; formula C8H7F3O, charge 0; SMILES OCc1ccc(C(F)(F)F)cc1
- NAD(+) [NAD(1−)]: CHEBI:57540; formula C21H26N7O14P2, charge -1; SMILES NC(=O)c1ccc[n+]([C@@H]2O[C@H](COP(=O)([O-])OP(=O)([O-])OC[C@H]3O[C@@H](n4cnc5c(N)ncnc54)[C@H](O)[C@@H]3O)[C@@H](O)[C@H]2O)c1
Right side:
- 4-(trifluoromethyl)benzaldehyde: CHEBI:156309; formula C8H5F3O, charge 0; SMILES O=Cc1ccc(C(F)(F)F)cc1
- NADH [NADH(2−)]: CHEBI:57945; formula C21H27N7O14P2, charge -2; SMILES NC(=O)C1=CN([C@@H]2O[C@H](COP(=O)([O-])OP(=O)([O-])OC[C@H]3O[C@@H](n4cnc5c(N)ncnc54)[C@H](O)[C@@H]3O)[C@@H](O)[C@H]2O)C=CC1
- H(+) [hydron]: CHEBI:15378; formula H, charge 1; SMILES [H+]
Reaction SMILES (left to right): OCC1=CC=C(C(F)(F)F)C=C1.NC(=O)C1=CC=C[N+]([C@@H]2O[C@H](COP(=O)([O-])OP(=O)([O-])OC[C@H]3O[C@@H](N4C=NC5=C4N=CN=C5N)[C@H](O)[C@@H]3O)[C@@H](O)[C@H]2O)=C1>>O=CC1=CC=C(C(F)(F)F)C=C1.NC(=O)C1=CN([C@@H]2O[C@H](COP(=O)([O-])OP(=O)([O-])OC[C@H]3O[C@@H](N4C=NC5=C4N=CN=C5N)[C@H](O)[C@@H]3O)[C@@H](O)[C@H]2O)C=CC1.[H+]
Status: approved, chemically balanced.
Gene Ontology function: GO:0018456 aryl-alcohol dehydrogenase (NAD+) activity
Specific form of: an aromatic primary alcohol + NAD(+) = an aromatic aldehyde + NADH + H(+) (RHEA:12076)

Enzymes curated in Swiss-Prot (1 proteins, 1 organisms):
- Bacteroides fragilis (strain ATCC 25285 / DSM 2151 / CCUG 4856 / JCM 11019 / LMG 10263 / NCTC 9343 / Onslow / VPI 2553 / EN-2): hdhA, 7alpha-hydroxysteroid dehydrogenase (Q5LA59; experimental; PMID:21600233)

Literature: PMID:21600233
